Organism: Homo sapiens
Source: DisGeNet, disease

Members (6):
- DTNBP1, HTR2A, MAOA, SLC18A2, SLC6A3, TPH1

Category: Severe major depression with psychotic features